Relations of Homo sapiens 1-pyrroline-2-carboxylate in Recon X, through Pathway Commons
Pathway Commons derived these pairs by rule from the database's reactions. Any PMIDs belong to those reactions, and may not test the pair.

1-pyrroline-2-carboxylate is produced from D-proline [PMID 16141519].